Ortholog: molybdate transport system substrate-binding protein
KEGG ortholog K02020
Symbol: modA

Pathways:
- ABC transporters (map02010)

Functional classification:
- KEGG Orthology (KO) > Brite Hierarchies > Protein families: signaling and cellular processes > Transporters
- Transporters > ABC transporters, prokaryotic type > Mineral and organic ion transporters > Molybdate transporter

Genes in model organisms:
- Escherichia coli K-12 MG1655: modA
- Bacillus subtilis subsp. subtilis 168: yvgL
- Mycobacterium tuberculosis H37Rv: modA
- Pseudomonas aeruginosa PAO1: modA
- Synechocystis sp. PCC 6803: modA

Cross-references:
- COG: COG0725
- TC: 3.A.1.8

References:
- Walkenhorst HM et al. Molecular analysis of the molybdate uptake operon, modABCD, of Escherichia coli and modR, a regulatory gene. Microbiol Res 150:347-61 (1995) PMID:8564363
- Rech S et al. Regulation of the molybdate transport operon, modABCD, of Escherichia coli in response to molybdate availability. J Bacteriol 177:1023-9 (1995) PMID:7860583
